SoxR regulon
Vibrio shilonii AK1, RegPrecise 3

Biological process: Superoxide stress response
Effector: Paraquat
Regulator family: MerR
Regulator locus tag: VSAK1_19649
Regulog: SoxR - Vibrionales
Regulator type: Transcription factor
Regulation mode: activator (repressor)
Size: 3 genes in 3 operons
Method: comparative genomics reconstruction; positions are relative to the first gene's start codon

Regulated operons:
- soxR. Site: ACCTCAACATTACTTGAGGT at -52 (score 6.1). Genes: soxR (VSAK1_19649): Redox-sensitive transcriptional activator, MerR family.
- PF00903. Site: ACCTCAAGTTAACTTGAGGA at -60 (score 6.7). Genes: PF00903 (VSAK1_17857): Glyoxalase/bleomycin resistance protein/dioxygenase.
- PF07690. Site: ACCTCAAGTAATGTTGAGGT at -59 (score 6.1). Genes: PF07690 (VSAK1_19654): Permease of the major facilitator superfamily.
